Gpi1
Organism: Mus musculus

Receptors in cell-cell communication lists:
- Amfr (E3 ubiquitin-protein ligase AMFR): listed by Baccin 2020, Cain 2020, ConnectomeDB2025, LIANA mouse consensus, NicheNet v1, Skelly 2018, Yuzwa 2016; inferred from the human pair; Cytokine; secreted ligand; curators' verdict: correct; PMID 12527360, 16563432
- Ntrk1 (High affinity nerve growth factor receptor): listed by LIANA mouse consensus, NicheNet v1; predicted
- Atp5b: listed by NicheNet v1; predicted
- Dlg4 (MAGUK scaffold protein DLG4): listed by NicheNet v1; predicted
- Fkbp1b (Peptidyl-prolyl cis-trans isomerase FKBP1B): listed by NicheNet v1; predicted